Certoparin Action Pathway (PW127739)

Organism: Homo sapiens
Category: Drug Action

Description:
Certoparin is a heparin with a low molecular weight (LMWH), it prevents and treats venous thromboembolism. Certoparin can interact with herbs and supplements, it is best to avoid those with anticoagulant and antiplatelet activity such as garlic, ginger, bilberry, danshen, piracetam and ginkgo biloba.

Proteins:
Antithrombin-III (SERPINC1, P01008); Coagulation factor X (F10, P00742); Prothrombin (F2, P00734); Fibrinogen alpha chain (FGA, P02671); Fibrinogen beta chain (FGB, P02675); Fibrinogen gamma chain (FGG, P02679)

Compounds and other labels in the diagram:
Calcium; Inhibition

References:
PMID 23621639, PMID 11668421, PMID 10424367